A KEGG ortholog group

[Pathways]
- Ribosome biogenesis in eukaryotes (map03008)

[Functional classification]
- KEGG Orthology (KO) > Brite Hierarchies > Protein families: genetic information processing > Ribosome biogenesis
- KEGG Orthology (KO) > Brite Hierarchies > Protein families: genetic information processing > Transfer RNA biogenesis
- KEGG Orthology (KO) > Brite Hierarchies > Protein families: genetic information processing > Mitochondrial biogenesis
- Enzymes > 3. Hydrolases > 3.1  Acting on ester bonds > 3.1.26  Endoribonucleases producing 5'-phosphomonoesters > 3.1.26.5  ribonuclease P
- Ribosome biogenesis > Eukaryotic type > Pre-60S particles > RNases > RNase MRP
- Transfer RNA biogenesis > Eukaryotic type > 5'processing factors > Ribonucrease P
- Mitochondrial biogenesis > Mitochondrial DNA transcription, translation, and replication factors > Mitochondrial transcription and translation factors > RNase MRP

This ortholog is ribonucleases P/MRP protein subunit RPP25.
KEGG ortholog K14525
Symbol: RPP25
EC: 3.1.26.5

[Genes in model organisms]
- Homo sapiens (human): RPP25L, RPP25
- Mus musculus (house mouse): Rpp25, Rpp25l
- Drosophila melanogaster (fruit fly): Rpp25
- Caenorhabditis elegans (nematode): ZK632.14
- Rattus norvegicus (rat): Rpp25l, Rpp25
- Danio rerio (zebrafish): rpp25a, rpp25b, rpp25l
- Oryza sativa japonica (Japanese rice): 9269193

[Cross-references]
- GO: 0004526

[References]
- Guerrier-Takada C et al. Purification and characterization of Rpp25, an RNA-binding protein subunit of human ribonuclease P. RNA 8:290-5 (2002) doi:10.1017/S1355838202027954
